Regulon: DgoR regulon
Organism: Salmonella typhimurium LT2
Source: RegPrecise 3
Regulator type: Transcription factor
Regulation mode: repressor
Size: 4 genes in 1 operons
Method: comparative genomics reconstruction; positions are relative to the first gene's start codon
Biological process: Galactonate utilization
Effector: Galactonate
Regulator family: GntR/Others
Regulator locus tag: STM3830
Regulog: DgoR - Enterobacteriales

Regulated operons:
Operon dgoR-dgoK-dgoD-dgoT
  Sites: TTGTAGTACAA at -140 (score 5.5); TTGTACTACAT at -119 (score 4.1); TAGTACTACAA at -76 (score 4)
  dgoR (STM3830): D-Galactonate repressor DgoR, GntR family
  dgoK (STM3829): 2-dehydro-3-deoxygalactonokinase (EC 2.7.1.58)
  dgoD (STM3828): Galactonate dehydratase (EC 4.2.1.6)
  dgoT (STM3827): D-galactonate transport
